Caenorhabditis elegans Extracts Stimulate IAA Biosynthesis in Arthrobacter pascens ZZ21 via the Indole-3-pyruvic Acid Pathway
Caenorhabditis elegans Extracts Stimulate IAA Biosynthesis in Arthrobacter pascens ZZ21 via the Indole-3-pyruvic Acid Pathway. Mengsha Li, et al. Microorganisms. 2021 May;9(5):970. PMC8146544, F6

Sketch map of the effects of C. elegans extracts on the metabolism of A. pascens ZZ21. (A) Red arrows indicate metabolic processes promoted by the extract treatment, such as pyruvate metabolism, the citrate cycle (TCA cycle), and tyrosine and phenylalanine metabolism. (B) Green arrows indicate metabolic processes suppressed by the treatment, such as oxidative phosphorylation.
